SynGO synapse annotation of Klhl17
Organism: Rattus norvegicus
Type: Gene Ontology causal activity model
Rationale: Title: "Actinfilin Is a Cul3 Substrate Adaptor, Linking GluR6 Kainate Receptor Subunits to the Ubiquitin-Proteasome Pathway" Fig.3: "Actinfilin mediates GluR6 degradation primarily through proteasomes." Fig.7: "Actinfilin and Cul3 negatively regulate surface expression of GluR6" - "We found that decreasing actinfilin levels via RNAi significantly increased surface GluR6 expression in dendritic spines, as assessed morphologically and by increased co-localization with PSD-95 (Fig. 7, A-D and H) and synaptophysin (Fig. 7H). Synaptic GluR6 more than doubled (Fig. 7H), and the size of the GluR6-containing puncta increased 1.8-fold (mean punctal area ± S.E.: control neurons, 0.12 ± 0.01 μm2; RNAi-AF expressing neurons, 0.22 ± 0.01 μm2). ". Experimental description: - " Hippocampal neurons were cultured from E18 rats..." - "The complete rat actinfilin cDNA and truncations were subcloned into the pGADT7 prey..."
Gene products: Klhl17

Annotated activities:
1. activity of Klhl17 [PMID 17062563]
   part of: regulation protein catabolic process at postsynapse (occurs in glutamatergic synapse (part of hippocampal formation)) [PMID 17062563]